MNXR95429: Acetate transport out via proton symport (periplasm)

Reaction: PMF (MNXM01) [side 1] + acetate (MNXM26) [side 1] = PMF (MNXM01) [side 2] + acetate (MNXM26) [side 2]
Mass and charge balanced. Transport between compartments.
Compounds:
- PMF (MNXM01; mnx:PMF), H, charge 1, SMILES [H+]
- acetate (MNXM26; chebi:30089), C2H3O2, charge -1, SMILES CC(=O)[O-]
EC numbers: 2.A.1.13.-

The same reaction in each source database:
- BiGG ACt2ipp (Acetate transport out via proton symport (periplasm)): Acetate [periplasm] + H+ [periplasm] = Acetate [cytosol] + H+ [cytosol]
- BiGG ACt2m (Acetate mitochondrial transport via proton symport): Acetate [mitochondrion] + H+ [mitochondrion] = Acetate [cytosol] + H+ [cytosol]
- BiGG ACt2r (Acetate reversible transport via proton symport): Acetate [cytosol] + H+ [cytosol] = Acetate [extracellular] + H+ [extracellular]
- BiGG ACt2rpp (Acetate reversible transport via proton symport (periplasm)): Acetate [cytosol] + H+ [cytosol] = Acetate [periplasm] + H+ [periplasm]
- MetaCyc TRANS-RXN0-571 (acetate:proton symport): acetate [outside] + H+ [outside] <=> acetate [inside] + H+ [inside]
- Rhea 71803: acetate(out) + H(+)(out) = acetate(in) + H(+)(in)
- ModelSEED rxn05488 (acetate reversible transport via proton symport; ACt2r; acetate transport in via proton symport; acetate transport in/out via proton symport; acetate:proton symport; acetatereversibletransportviaprotonsymport): Acetate [outside] + H+ [outside] = Acetate [inside] + H+ [inside]
- ModelSEED rxn08061 (acetate reversible transport via proton symport (periplasm); ACt2rpp; acetate reversible transport via proton symport; acetate transport in via proton symport; acetate transport in/out via proton symport; acetate:proton symport; acetatereversibletransportviaprotonsymport): Acetate [outside] + H+ [outside] = Acetate [inside] + H+ [inside]
- VMH ACt2m: h [cytosol] + Acetate [cytosol] => h [mitochondrion] + Acetate [mitochondrion]
- VMH ACt2r: h [extracellular] + Acetate [extracellular] => h [cytosol] + Acetate [cytosol]
- VMH ACt2rpp: h [periplasm] + Acetate [periplasm] => h [cytosol] + Acetate [cytosol]
